Text mining of the figure suggests these Homo sapiens genes: MIR31, ITGB3, CLOCK, CCR9, ITGA4, DAB1, SF1, EPS8, ADAM12, ITGB1, SYNGR2, XIAP, MAPK15, TCF12, PLAU, CDC42, CREB1, HRAS, RET, LCK, NFIB, CLEC3A, BIK

Caption: The biological networks modulated by differentially expressed miRNA following HCV infection was analyzed using the Genego software. Genego analysis of the networks identified: a) regulation of the phospholipase C pathway (miR200c, miR20b, and miR31 through cSrc); b) response to endogenous stimulus of growth factors and hormones (miR141, miR107 and miR200c through PPAR-α and ERK); and c) regulation of cellular proliferation (miR20b, miR10b, and miR141 through p21) as the major biological pathways that are impacted.
Paper: Hepatitis C Virus Induced miR200c Down Modulates FAP-1, a Negative Regulator of Src Signaling and Promotes Hepatic Fibrosis. Sabarinathan Ramachandran, et al. PLoS One. 2013;8(8):e70744. PMC3741284, F2
Pathway figure: Hepatitis C Virus Induced miR200c Down Modulates FAP-1, a Negative Regulator of Src Signaling and Promotes Hepatic Fibrosis
